MNXR175051: xenobiotic-transporting ATPase

Reaction: pentalenolactone D [side 1] + H(+) [side 2] + ADP [side 2] + phosphate [side 2] = pentalenolactone D [side 2] + ATP [side 2] + H2O [side 2]
Mass and charge balanced. Transport between compartments.
Compounds:
- pentalenolactone D (MNXM12598; chebi:70787), C15H19O4, charge -1, SMILES C[C@@H]1C(=O)OC[C@H]2C(C(=O)[O-])=C[C@@H]3CC(C)(C)C[C@]312
- H(+) (MNXM1; mnx:PROTON), H, charge 1, SMILES [H+]
- ADP (MNXM40333; chebi:456216), C10H12N5O10P2, charge -3, SMILES NC1=NC=NC2=C1N=CN2[C@@H]1O[C@H](COP(=O)([O-])OP(=O)([O-])[O-])[C@@H](O)[C@H]1O
- phosphate (MNXM9; chebi:43474), HO4P, charge -2, SMILES [H]OP(=O)([O-])[O-]
- ATP (MNXM3; chebi:30616), C10H12N5O13P3, charge -4, SMILES NC1=NC=NC2=C1N=CN2[C@@H]1O[C@H](COP(=O)([O-])OP(=O)([O-])OP(=O)([O-])[O-])[C@@H](O)[C@H]1O
- H2O (WATER; mnx:WATER), H2O, charge 0, SMILES [H]O[H]
EC numbers: 3.6.3.44 (Transferred entry: 7.6.2.2)

The same reaction in each source database:
- ModelSEED rxn18748 (xenobiotic-transporting ATPase; 3.6.3.44-RXN.ce.metaexp.CPD-13621_CPD-13621; ATP phosphohydrolase (steroid-exporting); ATP phosphohydrolase (xenobiotic-exporting); MDR protein; P-glycoprotein; PDR protein; multidrug-resistance protein; pleiotropic-drug-resistance protein; steroid-transporting ATPase): H2O [inside] + ATP [inside] + pentalenolactone D [inside] = ADP [inside] + Phosphate [inside] + H+ [inside] + pentalenolactone D [outside]
